Pathway figure: The schematic representation of major ABA signaling pathway in plants with and without ABA presence
Paper: Abscisic Acid and Abiotic Stress Tolerance in Crop Plants. Saroj K. Sah, et al. Front Plant Sci. 2016;7:571. PMC4855980, F2
Candidate Homo sapiens genes, from OCR of the figure and alias matching: CSNK2B, CSNK2A1, CSNK2A2, HAT1

Caption: The schematic representation of major ABA signaling pathway in plants with and without ABA presence. The core components in ABA signaling include ABA receptors (PYR/PYL/RCAR), PP2C phosphatases (negative regulators), and SnRK2 kinases (positive regulators). In the absence of ABA, PP2Cs associate with SnRK2s and prevent the activation of SnRK2s. The inactive SnRK2s are unable to phosphorylate downstream substrates, and thus signal transduction is not occurring. In the presence of ABA, PYR/PYL/RCAR receptors bind to ABA and interact with PP2Cs, which release SnRK2s. The SnRK2s are then activated by autophosphorylation of the activation loop. The active SnRK2s can phosphorylate downstream substrate proteins, including transcription factors, ion channels, and enzymes such as NADPH oxidases, thereby inducing ABA responses. SnRK2s are subjected to regulation by other protein kinases. A Raf-like kinase (B3-MAPKKK) has been shown to activate SnRK2 through phosphorylating the activation loop, whereas casein kinase 2 (CK2) can phosphorylate SnRK2’s carboxyl-terminal serine residues, thereby enhancing SnRK2-PP2C interaction and inactivating SnRK2. Catalytically active SnRK2 is shown in green and inactive SnRK2 is in red. ABF, ABA-responsive element binding factor; ABI5, ABA insensitive 5; AREB, ABA-responsive element binding protein; B3-MAPKKK, B3-group Raf-like MAP kinase kinase kinase; KAT1, potassium channel in Arabidopsis thaliana 1; PP2C, Protein phosphatase 2C; PYR, pyrabactin resistance; PYL, PYR-related; RCAR, regulatory component of ABA receptor; SLAC1, slow anion channel 1; SnRK2, sucrose nonfermenting-1-related protein kinase 2.
